Ext1 mouse PMID:25053416
GO-CAM causal activity model. Organism: Mus musculus.
Gene products: Ext1

Activities:
1. activity of Ext1 [mutant phenotype: PMID 25053416]
   is causally upstream of or within step 2 (smoothened signaling pathway) [mutant phenotype: PMID 25053416]
2. smoothened signaling pathway
   part of: skin development [PMID 25053416]
3. activity of Ext1 [mutant phenotype: PMID 25053416]
   is causally upstream of or within step 4 (hair cycle process) [mutant phenotype: PMID 25053416]
4. hair cycle process
   part of: skin development [PMID 25053416]
5. activity of Ext1 [mutant phenotype: PMID 25053416]
   is causally upstream of or within step 6 (sweat gland development) [mutant phenotype: PMID 25053416]
6. sweat gland development
   part of: skin development [PMID 25053416]
7. activity of Ext1 [mutant phenotype: PMID 25053416]
   is causally upstream of or within step 8 (sebaceous gland development) [mutant phenotype: PMID 25053416]
8. sebaceous gland development
   part of: skin development [PMID 25053416]
9. activity of Ext1 [mutant phenotype: PMID 25053416]
   is causally upstream of or within step 10 (hair follicle morphogenesis) [mutant phenotype: PMID 25053416]
10. hair follicle morphogenesis
   part of: skin development [PMID 25053416]